fumaric acid
Macaca fascicularis, Comparative Toxicogenomics Database, MeSH C032005

Effects on cell and tissue processes:
- [Moxifloxacin inhibits the reaction [[Sodium Lactate co-treated with Pyruvates] results in increased gluconeogenesis]] which results in decreased abundance of fumaric acid, in Hepatocytes, Cells, Cultured (PMID 32004540)
